A KEGG ortholog group

Pathways:
beta-Lactam resistance (map01501)

Modules:
Carbapenem resistance (M00851)

Functional classification:
KEGG Orthology (KO) > Brite Hierarchies > Protein families: signaling and cellular processes > Antimicrobial resistance genes
Enzymes > 3. Hydrolases > 3.5  Acting on carbon-nitrogen bonds, other than peptide bonds > 3.5.2  In cyclic amides > 3.5.2.6  beta-lactamase
Antimicrobial resistance genes > Gene variants > beta-Lactamase genes > Class B [MT]
Antimicrobial resistance: KEGG signatures [br01600.html] > Signature KOs for antimicrobial resistance

The ortholog described above: metallo-beta-lactamase class B IND
KEGG ortholog K19216
Symbol: blaIND
EC: 3.5.2.6

Cross-references:
COG: COG0491
GO: 0008800

References:
Bellais S et al. Molecular characterization of a carbapenem-hydrolyzing beta-lactamase from Chryseobacterium (Flavobacterium) indologenes. FEMS Microbiol Lett 171:127-32 (1999) doi:10.1111/j.1574-6968.1999.tb13422.x
